MBD5 (methyl-CpG binding domain protein 5)
Signalling relations curated in SPIKE. Organism: Homo sapiens.

Interacts with: APC (Y2H) [PMID 20936779]